Relations of Homo sapiens DUSP13B in HumanCyc, through Pathway Commons
The pairs below are inferred automatically from reactions and complexes. Any citations are for those, not for the pair itself.

DUSP13B catalyses a step that precedes the step catalysed by GALNT1 [PMID 7592619, 8690719]; GALNT10; GALNT11; GALNT12; GALNT13; GALNT14; GALNT15; GALNT16; GALNT17; GALNT18; GALNT2; GALNT3; GALNT4; GALNT5; GALNT6; GALNT7; GALNT8; GALNT9; GALNTL6; OGT [PMID 2137449]; SELENOO [PMID 30270044]; TPST1 [PMID 9501187]; TPST2.